Slc25a3: innate immunity interactions
Curated in InnateDB. Organism: Mus musculus.

Eed physically associates with Slc25a3 (physical association). coimmunoprecipitation, stem cell, embryo, PMID 24457600